Agpat4 (1-acyl-sn-glycerol-3-phosphate acyltransferase delta, Q8K4X7), Mus musculus

Lipid metabolism enzyme curated in SwissLipids (SLP:000001828). Curated reactions: 11.

- 1-(9Z-octadecenoyl)-sn-glycero-3-phosphate + (9Z)-octadecenoyl-CoA => CoA + 1,2-di-(9Z-octadecenoyl)-sn-glycero-3-phosphate [RHEA:37132]
- (9Z)-octadecenoyl-CoA + 1-hexadecanoyl-sn-glycero-3-phosphate => CoA + 1-hexadecanoyl-2-(9Z-octadecenoyl)-sn-glycero-3-phosphate [RHEA:33188]
- (9Z)-octadecenoyl-CoA + 1-octadecanoyl-sn-glycero-3-phosphate => CoA + 1-octadecanoyl-2-(9Z-octadecenoyl)-sn-glycero-3-phosphate [RHEA:37164]
- 1 (4Z,7Z,10Z,13Z,16Z,19Z)-docosahexaenoyl-CoA + 1 1-hexadecanoyl-sn-glycero-3-phosphate => 1 CoA + 1 1-hexadecanoyl-2-(4Z,7Z,10Z,13Z,16Z,19Z-docosahexaenoyl)-sn-glycero-3-phosphate [RHEA:55301]
- 1-hexadecanoyl-sn-glycero-3-phosphate + (5Z,8Z,11Z,14Z)-eicosatetraenoyl-CoA => CoA + 1-hexadecanoyl-2-(5Z,8Z,11Z,14Z-eicosatetraenoyl)-sn-glycero-3-phosphate [RHEA:35916]
- (9Z,12Z)-octadecadienoyl-CoA + 1-hexadecanoyl-sn-glycero-3-phosphate => 1-hexadecanoyl-2-(9Z,12Z-octadecadienoyl)-sn-glycero-3-phosphate + CoA [RHEA:35912]
- 1 (9Z,12Z)-octadecadienoyl-CoA + 1 1-octadecanoyl-sn-glycero-3-phosphate => 1 CoA + 1 1-octadecanoyl-2-(9Z,12Z-octadecadienoyl)-sn-glycero-3-phosphate [RHEA:55305]
- (5Z,8Z,11Z,14Z)-eicosatetraenoyl-CoA + 1-octadecanoyl-sn-glycero-3-phosphate => 1-octadecanoyl-2-(5Z,8Z,11Z,14Z-eicosatetraenoyl)-sn-glycero-3-phosphate + CoA [RHEA:42589]
- 1 1-octadecanoyl-sn-glycero-3-phosphate + 1 (4Z,7Z,10Z,13Z,16Z,19Z)-docosahexaenoyl-CoA => 1 1-octadecanoyl-2-(4Z,7Z,10Z,13Z,16Z,19Z-docosahexaenoyl)-sn-glycero-3-phosphate + 1 CoA [RHEA:55309]
- 1-(9Z-octadecenoyl)-sn-glycero-3-phosphate + (5Z,8Z,11Z,14Z)-eicosatetraenoyl-CoA => 1-(9Z-octadecenoyl)-2-(5Z,8Z,11Z,14Z-eicosatetraenoyl)-sn-glycero-3-phosphate + CoA [RHEA:37444]
- 1 1-(9Z-octadecenoyl)-sn-glycero-3-phosphate + 1 (4Z,7Z,10Z,13Z,16Z,19Z)-docosahexaenoyl-CoA => 1 CoA + 1 1-(9Z-octadecenoyl)-2-(4Z,7Z,10Z,13Z,16Z,19Z-docosahexaenoyl)-sn-glycero-3-phosphate [RHEA:55313]